# Amivantamab (USAN/INN)
KEGG drug D11894
Also called: Amivantamab (genetical recombination) (JAN); Amivantamab-vmjw; Rybrevant (TN)

Properties:
- Formula: C6472H10014N1730O2023S46
- Exact mass: 145810.1055
- Mol weight: 145900.22
- Type: Peptide Bispecific antibody
- Sequence: (A chain) QVQLVESGGG VVQPGRSLRL SCAASGFTFS TYGMHWVRQA PGKGLEWVAV IWDDGSYKYY GDSVKGRFTI SRDNSKNTLY LQMNSLRAED TAVYYCARDG ITMVRGVMKD YFDYWGQGTL VTVSSASTKG PSVFPLAPSS KSTSGGTAAL GCLVKDYFPE PVTVSWNSGA LTSGVHTFPA VLQSSGLYSL SSVVTVPSSS LGTQTYICNV NHKPSNTKVD KRVEPKSCDK THTCPPCPAP ELLGGPSVFL FPPKPKDTLM ISRTPEVTCV VVDVSHEDPE VKFNWYVDGV EVHNAKTKPR EEQYNSTYRV VSVLTVLHQD WLNGKEYKCK VSNKALPAPI EKTISKAKGQ PREPQVYTLP PSREEMTKNQ VSLTCLVKGF YPSDIAVEWE SNGQPENNYK TTPPVLDSDG SFLLYSKLTV DKSRWQQGNV FSCSVMHEAL HNHYTQKSLS LSPGK (B chain) QVQLVQSGAE VKKPGASVKV SCETSGYTFT SYGISWVRQA PGHGLEWMGW ISAYNGYTNY AQKLQGRVTM TTDTSTSTAY MELRSLRSDD TAVYYCARDL RGTNYFDYWG QGTLVTVSSA STKGPSVFPL APSSKSTSGG TAALGCLVKD YFPEPVTVSW NSGALTSGVH TFPAVLQSSG LYSLSSVVTV PSSSLGTQTY ICNVNHKPSN TKVDKRVEPK SCDKTHTCPP CPAPELLGGP SVFLFPPKPK DTLMISRTPE VTCVVVDVSH EDPEVKFNWY VDGVEVHNAK TKPREEQYNS TYRVVSVLTV LHQDWLNGKE YKCKVSNKAL PAPIEKTISK AKGQPREPQV YTLPPSREEM TKNQVSLTCL VKGFYPSDIA VEWESNGQPE NNYKTTPPVL DSDGSFFLYS RLTVDKSRWQ QGNVFSCSVM HEALHNHYTQ KSLSLSPGK (C chain) AIQLTQSPSS LSASVGDRVT ITCRASQDIS SALVWYQQKP GKAPKLLIYD ASSLESGVPS RFSGSESGTD FTLTISSLQP EDFATYYCQQ FNSYPLTFGG GTKVEIKRTV AAPSVFIFPP SDEQLKSGTA SVVCLLNNFY PREAKVQWKV DNALQSGNSQ ESVTEQDSKD STYSLSSTLT LSKADYEKHK VYACEVTHQG LSSPVTKSFN RGEC (D chain) DIQMTQSPSS VSASVGDRVT ITCRASQGIS NWLAWFQHKP GKAPKLLIYA ASSLLSGVPS RFSGSGSGTD FTLTISSLQP EDFATYYCQQ ANSFPITFGQ GTRLEIKRTV AAPSVFIFPP SDEQLKSGTA SVVCLLNNFY PREAKVQWKV DNALQSGNSQ ESVTEQDSKD STYSLSSTLT LSKADYEKHK VYACEVTHQG LSSPVTKSFN RGEC (Disulfide bridge: A22-A96, A152-A208, A228-C214, A234-B228, A237-B231, A269-A329, A375-A433, B22-B96, B146-B202, B222-D214, B263-B323, B369-B427, C23-C88, C134-C194, D23-D88, D134-D194)

Efficacy:
- Antineoplastic

Diseases:
- Non-small cell lung cancer (EGFR exon 20 insertion)

Targets:
- EGFR* [HSA_VAR:1956v2]
- MET

Pathways of the targets:
- MAPK signaling pathway (hsa04010)
- Ras signaling pathway (hsa04014)
- Rap1 signaling pathway (hsa04015)
- PI3K-Akt signaling pathway (hsa04151)
- Focal adhesion (hsa04510)
- Adherens junction (hsa04520)
- Pathways in cancer (hsa05200)
- Non-small cell lung cancer (hsa05223)

Networks:
- Non-small cell lung cancer (nt06266)

Class:
- Antineoplastic
- DG01918  Tyrosine kinase inhibitor
- DG01917  Receptor tyrosine kinase inhibitor
- DG03162  EGFR inhibitor

Classification:
- Anatomical Therapeutic Chemical (ATC) classification > L ANTINEOPLASTIC AND IMMUNOMODULATING AGENTS > L01 ANTINEOPLASTIC AGENTS > L01F MONOCLONAL ANTIBODIES AND ANTIBODY DRUG CONJUGATES > L01FX Other monoclonal antibodies and antibody drug conjugates > L01FX18 Amivantamab
- USP drug classification > Antineoplastics > Monoclonal Antibody/Antibody-Drug Conjugate > Anti-EGFR Antibodies > Amivantamab
- Therapeutic category of drugs in Japan > 4  Agents affecting cellular function > 42  Antineoplastics > 429  Miscellaneous > 4291  Other Antitumors
- Drug groups > Antineoplastic > DG01918  Tyrosine kinase inhibitor > DG01917  Receptor tyrosine kinase inhibitor > DG03162  EGFR inhibitor
- Drug classes > Antineoplastic > DG03162  EGFR inhibitor
- Target-based classification of drugs > Protein kinases > Receptor tyrosine kinases (RTK) > EGFR family > EGFR* [HSA_VAR:1956v2]
- Target-based classification of drugs > Protein kinases > Receptor tyrosine kinases (RTK) > MET family > MET
- New drug approvals in the USA [br08319.html] > New molecular entities and new therapeutic biological products
- New drug approvals in Japan [br08318.html] > Drugs with new active ingredients
- New drug approvals in the USA, Europe and Japan [br08328.html] > Approval dates by FDA, EMA and PMDA
- Pharmacogenomic biomarkers [br08341.html] > Somatic variations in targeted cancer therapies

Comment:
- Therapeutic category: 4291
- ATC code: L01FX18
- Product: D11894<JP/US>
- Product (mixture): D13229<JP/US>

Cross-references:
- CAS: 2171511-58-1
- PubChem: 497620307
